A drug group

Class
- Metabolizing enzyme inducer

This drug group is CYP1A2 inducer.
KEGG drug group DG01637

Members
- D03230  Insulin human (USP/INN); Insulin human (genetical recombination) (JP18); Insulin human (biosynthesis) (JAN); Insulin human (synthesis) (JAN)  <JP/US>
- D04477  Insulin lispro (USP/INN); Insulin lispro (genetical recombination) (JAN); Insulin lispro (genetical recombination) [Insulin lispro Biosimilar 1] (JAN)  <JP/US>
- D04475  Insulin aspart (USP/INN); Insulin aspart (genetical recombination) (JP18); Insulin aspart (genetical recombination) [Insulin aspart biosimilar 1] (JAN)  <JP/US>
- D04540  Insulin glulisine (USAN/INN); Insulin glulisine (genetical recombination) (JAN)  <JP/US>
- D03250  Insulin glargine (USAN/INN); Insulin glargine (genetical recombination) (JP18); Insulin glargine (genetical recombination) [Insulin glargin biosimilar 1] (JAN); Insulin glargine (genetical recombination) [Insulin glargin biosimilar 2] (JAN)  <JP/US>
- D04539  Insulin detemir (USAN/INN); Insulin detemir (genetical recombination) (JAN)  <JP/US>
- Moracizine
- D05077  Moricizine (USAN); Moracizine (INN)
- D02087  Moricizine hydrochloride (USP)
- D00427  Ritonavir (JAN/USP/INN)  <JP/US>
- Phenobarbital
- D00506  Phenobarbital (JP18/USP/INN)  <JP>
- D00701  Phenobarbital sodium (JAN/USP/INN)  <JP/US>
- D08356  Phenobarbital diethylamine
- D01832  Modafinil (JAN/USP/INN)  <JP/US>
- Nicotine
- D03365  Nicotine (USP)  <JP/US>
- D05156  Nicotine bitartrate (USAN)
- D05157  Nicotine polacrilex (USP)
- D04547  Insulin, isophane (USP); Isophane insulin (aqueous suspension) (JAN)  <JP>
- D08080  Insulin injection, biphasic isophane (BAN); Biphasic isophane insuline human (genetical recombination) injectable aqueous suspension (JP18)  <JP>
- D04549  Insulin zinc, extended (USP)
- D04550  Insulin zinc, prompt (USP)
- D04551  Insulin zinc (USP)
